Automatic matches of the figure's words to Homo sapiens gene names (unchecked): CYSLTR1, CYSLTR2, LTA4H, LTC4S

Caption: Summary of cross-talk between cancer cells and the tumour microenvironment mediated through the 5-lipoxygenase pathway.
Paper: Cross-Talk between Cancer Cells and the Tumour Microenvironment: The Role of the 5-Lipoxygenase Pathway. Gillian Y. Moore, et al. Int J Mol Sci. 2017 Feb;18(2):236. PMC5343774, F2
Pathway figure: Summary of cross-talk between cancer cells and the tumour microenvironment mediated through the 5-lipoxygenase pathway
